4-phosphopantoate--beta-alanine ligase
Rhea reaction RHEA:27930

Enzyme classification: EC 6.3.2.36, 4-phosphopantoate--beta-alanine ligase
Equation: (R)-4-phosphopantoate + beta-alanine + ATP = (R)-4'-phosphopantothenate + AMP + diphosphate + H(+)
Participants:
- (R)-4-phosphopantoate [(R)-4-phosphonatopantoate(3−)]: CHEBI:61294; formula C6H10O7P, charge -3; SMILES CC(C)(COP(=O)([O-])[O-])[C@@H](O)C(=O)[O-]
- beta-alanine [β-alanine zwitterion]: CHEBI:57966; formula C3H7NO2, charge 0; SMILES [NH3+]CCC(=O)[O-]
- ATP [ATP(4−)]: CHEBI:30616; formula C10H12N5O13P3, charge -4; SMILES Nc1ncnc2c1ncn2[C@@H]1O[C@H](COP(=O)([O-])OP(=O)([O-])OP(=O)([O-])[O-])[C@@H](O)[C@H]1O
- (R)-4'-phosphopantothenate [(R)-4'-phosphonatopantothenate(3−)]: CHEBI:10986; formula C9H15NO8P, charge -3; SMILES CC(C)(COP(=O)([O-])[O-])[C@@H](O)C(=O)NCCC(=O)[O-]
- AMP [adenosine 5'-monophosphate(2−)]: CHEBI:456215; formula C10H12N5O7P, charge -2; SMILES Nc1ncnc2c1ncn2[C@@H]1O[C@H](COP(=O)([O-])[O-])[C@@H](O)[C@H]1O
- diphosphate [diphosphate(3−)]: CHEBI:33019; formula HO7P2, charge -3; SMILES O=P([O-])([O-])OP(=O)([O-])O
- H(+) [hydron]: CHEBI:15378; formula H, charge 1; SMILES [H+]
Reaction SMILES (left to right): CC(C)(COP(=O)([O-])[O-])[C@@H](O)C(=O)[O-].[NH3+]CCC(=O)[O-].NC1=NC=NC2=C1N=CN2[C@@H]1O[C@H](COP(=O)([O-])OP(=O)([O-])OP(=O)([O-])[O-])[C@@H](O)[C@H]1O>>CC(C)(COP(=O)([O-])[O-])[C@@H](O)C(=O)NCCC(=O)[O-].NC1=NC=NC2=C1N=CN2[C@@H]1O[C@H](COP(=O)([O-])[O-])[C@@H](O)[C@H]1O.O=P([O-])([O-])OP(=O)([O-])O.[H+]
Status: approved, chemically balanced.
Cross-references: MetaCyc RXN-11781; KEGG R09379

Enzymes curated in Swiss-Prot (5 proteins, 5 organisms):
- Methanospirillum hungatei JF-1 (strain ATCC 27890 / DSM 864 / NBRC 100397 / JF-1): Mhun_0832, 4-phosphopantoate--beta-alanine ligase (Q2FUA9; experimental; PMID:23200110)
- Thermococcus kodakarensis (strain ATCC BAA-918 / JCM 12380 / KOD1) (Pyrococcus kodakaraensis (strain KOD1)): TK1686, 4-phosphopantoate--beta-alanine ligase (Q5JIZ8; experimental; PMID:19666462, PMID:22940806, PMID:24638914)
- Methanocaldococcus jannaschii (strain ATCC 43067 / DSM 2661 / JAL-1 / JCM 10045 / NBRC 100440) (Methanococcus jannaschii): MJ0209, 4-phosphopantoate--beta-alanine ligase (Q57662; by sequence model)
- Methanosarcina mazei (strain ATCC BAA-159 / DSM 3647 / Goe1 / Go1 / JCM 11833 / OCM 88) (Methanosarcina frisia): MM_2281, 4-phosphopantoate--beta-alanine ligase (Q8PUQ1; by sequence model)
- Thermococcus onnurineus (strain NA1): TON_1374, 4-phosphopantoate--beta-alanine ligase (B6YXQ1; by sequence model)

Literature: PMID:19666462
